2,6-dimethylnaphthalene
Homo sapiens, Comparative Toxicogenomics Database, MeSH C028519

2,6-dimethylnaphthalene results in decreased activity of protein:
- CYP1A2 (PMID 15916432)

Interactions in context:
- CYP2A6 protein results in increased oxidation of 2,6-dimethylnaphthalene (PMID 17156750)
- CYP2E1 protein results in increased oxidation of 2,6-dimethylnaphthalene (PMID 17156750)
- 2,6-dimethylnaphthalene binds to and results in increased activity of ESR1 protein (PMID 27633901)
- 2,6-dimethylnaphthalene binds to and results in increased activity of ESR2 protein (PMID 27633901)
